MNXR201702: methoxylated aromatic compound--corrinoid protein Co-methyltransferase

Reaction: a methoxylated aromatic compound + Co(I)-[methoxylated-aromatic-compound-specific corrinoid protein] = methyl-Co(III)-[methoxylated-aromatic-compound-specific corrinoid protein] + a phenol
Not balanced or not checked.
Compounds:
- a methoxylated aromatic compound (MNXM1561181; chebi:192244), C7H3O*5, charge 0, SMILES [*]C1=C([*])C([*])=C(OC)C([*])=C1[*]
- Co(I)-[methoxylated-aromatic-compound-specific corrinoid protein] (MNXM1563373; rheaG:18101)
- methyl-Co(III)-[methoxylated-aromatic-compound-specific corrinoid protein] (MNXM1563374; rheaG:18102)
- a phenol (MNXM96902; chebi:33853), C6HO*5, charge 0, SMILES [*]C1=C([*])C([*])=C(O)C([*])=C1[*]
EC numbers: 2.1.1.382 (methoxylated aromatic compound--corrinoid protein Co-methyltransferase)

The same reaction in each source database:
- Rhea 72283: a methoxylated aromatic compound + Co(I)-[methoxylated-aromatic-compound-specific corrinoid protein] + H(+) = a phenol + methyl-Co(III)-[methoxylated-aromatic-compound-specific corrinoid protein]
